Causal activity model. Organism: Danio rerio.

1. activity of otpa [genetic interaction: PMID 32122379]
   part of: myelination [PMID 32122379]

2. activity of otpb [genetic interaction: PMID 32122379]
   part of: myelination [PMID 32122379]

Gene products: otpa, otpb

Model: enabled by otpa Drer